RHEA:13529: (S)-2-methylmalate dehydratase

Enzyme classification: EC 4.2.1.34, (S)-2-methylmalate dehydratase
Equation: (3S)-citramalate = mesaconate + H2O
Left side:
- (3S)-citramalate [L-citramalate(2−)]: CHEBI:30936; formula C5H6O5, charge -2; SMILES C[C@](O)(CC(=O)[O-])C(=O)[O-]
Right side:
- mesaconate [mesaconate(2−)]: CHEBI:36986; formula C5H4O4, charge -2; SMILES C/C(=C\C(=O)[O-])C(=O)[O-]
- H2O [water]: CHEBI:15377; formula H2O, charge 0; SMILES O
Reaction SMILES (left to right): C[C@](O)(CC(=O)[O-])C(=O)[O-]>>C/C(=C\C(=O)[O-])C(=O)[O-].[H]O[H]
Status: approved, chemically balanced.
Gene Ontology function: GO:0047510 (S)-2-methylmalate dehydratase activity
Cross-references: KEGG R03693; MetaCyc S-2-METHYLMALATE-DEHYDRATASE-RXN

Literature: PMID:5903732, PMID:5769987
